Regulon: NtrC regulon
Organism: Vibrio vulnificus CMCP6
Source: RegPrecise 3
Regulator type: Transcription factor
Regulation mode: activator (repressor)
Size: 5 genes in 3 operons
Method: comparative genomics reconstruction; positions are relative to the first gene's start codon
Biological process: Nitrogen assimilation
Effector: Phosphorylated NtrB, signal histidine kinase
Regulator family: Fis
Regulator locus tag: VV1_0892
Regulog: NtrC - Vibrionales

Regulated operons:
Operon glnK-amtB
  Site: CGCACCATTATGGTGCG at -114 (score 5.8)
  glnK (VV1_1658): Nitrogen regulatory protein P-II
  amtB (VV1_1659): Ammonium transporter
Operon ntrB-ntrC
  Site: TGCACCAACTTAGTGCA at -46 (score 5.5)
  ntrB (VV1_0891): Nitrogen regulation protein NR(II) (EC 2.7.3.-)
  ntrC (VV1_0892): Nitrogen regulation protein NR(I), Fis family
Operon glnA
  Site: CGCACCATTAAGGTGCA at -223 (score 5.5)
  glnA (VV1_0889): Glutamine synthetase type I (EC 6.3.1.2)
